Reaction: NADH (MNXM10) + H(+) (MNXM1) + O2 (MNXM735438) + 2,4-Dichlorotoluene (MNXM9764) = (1R,2S)-4,6-dichloro-3-methylcyclohexa-3,5-diene-1,2-diol (MNXM6680) + NAD(+) (MNXM8)
Mass and charge balanced.
Compounds:
- NADH (MNXM10; chebi:57945), C21H27N7O14P2, charge -2, SMILES NC(=O)C1=CN([C@@H]2O[C@H](COP(=O)([O-])OP(=O)([O-])OC[C@H]3O[C@@H](N4C=NC5=C4N=CN=C5N)[C@H](O)[C@@H]3O)[C@@H](O)[C@H]2O)C=CC1
- H(+) (MNXM1; mnx:PROTON), H, charge 1, SMILES [H+]
- O2 (MNXM735438; chebi:15379), O2, charge 0, SMILES O=O
- 2,4-Dichlorotoluene (MNXM9764; chebi:81651), C7H6Cl2, charge 0, SMILES CC1=C(Cl)C=C(Cl)C=C1
- (1R,2S)-4,6-dichloro-3-methylcyclohexa-3,5-diene-1,2-diol (MNXM6680; metacycM:CPD-10856), C7H8Cl2O2, charge 0, SMILES CC1=C(Cl)C=C(Cl)[C@@H](O)[C@H]1O
- NAD(+) (MNXM8; chebi:57540), C21H26N7O14P2, charge -1, SMILES NC(=O)C1=CC=C[N+]([C@@H]2O[C@H](COP(=O)([O-])OP(=O)([O-])OC[C@H]3O[C@@H](N4C=NC5=C4N=CN=C5N)[C@H](O)[C@@H]3O)[C@@H](O)[C@H]2O)=C1

The same reaction in each source database:
- MetaCyc: 2,4-dichlorotoluene + dioxygen + NADH + H+ => (1R,2S)-4,6-dichloro-3-methylcyclohexa-3,5-diene-1,2-diol + NAD+
- ModelSEED: NADH + O2 + H+ + 2,4-Dichlorotoluene = NAD + 2,4-dichlorotoluene dihydrodiol

Names: RXN-10090.c; chlorobenzene dioxygenase
EC numbers: 1.14.12.26 (chlorobenzene dioxygenase)
Source identifiers: MetaCyc RXN-10090, ModelSEED rxn20848
MetaNetX MNXR116313
